Category: Co-activation;DNA-Binding: sequence-specific;TF Gene
Organism: Homo sapiens
Source: Lambert2018, tfcat annot

Members (4):
- ATOH1, ESRRB, HOXA10, SIX3